Organism: Homo sapiens
Source: DisGeNet, disease

Members (2):
- PAX5, SETD2

Category: LEUKEMIA, ACUTE LYMPHOCYTIC, SUSCEPTIBILITY TO, 1